Organism: Homo sapiens
Assembly: Homotetramer

Components:
magnesium(2+) (CHEBI:18420)
ACLY (ATP-citrate synthase, UniProt P53396), 4 copies

EC: 2.3.3.8
Rhea reactions: RHEA:21160
PDB structures: 5TDF, 5TDE, 3MWE, 3MWD, 5TDZ, 5TDM, 5TET, 5TES, 6QFB, 6POF, 6POE, 6O0H, 6HXL, 6HXH, 6HXM, 6UV5, 6UUZ, 6UUW, 6UIA, 6UI9, 7LLA, 7LJ9, 7LIW, 6Z2H, 8G5C, 8G5D
EMDB maps: EMD-20902, EMD-20904, EMD-20784, EMD-20783, EMD-20903, EMD-23389, EMD-23387, EMD-29740, EMD-29739, EMDB-20414
Evidence: physical interaction evidence used in manual assertion (ECO:0000353); emdb:EMD-23413
References: PMID 34294920, PMID 31873304

Complex: ATP citrate synthase complex
Complex Portal accession: CPX-26621
Also called: Citrate cleavage enzyme complex; ATP-citrate (pro-S-)-lyase (ACL) complex

Catalyzes the synthesis of cytosolic acetyl coenzyme A (acetyl-CoA), a fundamental cellular building block. Complex cleaves citrate into oxaloacetate and acetyl-acetyl-CoA, the latter serving as common substrate in multiple biochemical reactions in protein, carbohydrate and lipid metabolism. Aberrant activity of ACLY has been linked to cardiovascular diseases, metabolic disorders and many cancers.

Properties: ACLY can be split into its N-terminal acetyl-CoA synthetase homology (ASH, 1-806) superdomain-8 and a C-terminal citrate synthase homology (CSH, 859-1101) domain. Both domains contribute to CoA binding for acetyl-CoA production and use glycolytically-derived citrate with the co-substrates, Mg-ATP and CoA to produce the co-products, acetyl-CoA and oxaloacetate (OAA). The complex is arranged such that CSH domain is central to the tetramer and two ASH domains on opposite ends of the CSH domain. The CSH-ASH interface of each of the separate subunits is though to bind CoA, stapling the superdomains together.

Gene Ontology: ATP citrate synthase activity (GO:0003878); ATP-dependent citrate lyase complex (GO:0140615); coenzyme A metabolic process (GO:0015936)